1D-myo-inositol (1,2,3,5,6) pentakisphosphate (cpd24650) in ModelSEED biochemistry

formula C6H7O21P5, charge -10, mass 580.0; SMILES O=P([O-])([O-])O[C@@H]1[C@H](OP(=O)([O-])[O-])[C@H](OP(=O)([O-])[O-])[C@@H](O)[C@H](OP(=O)([O-])[O-])[C@H]1OP(=O)([O-])[O-]; InChIKey CTPQAXVNYGZUAJ-UOTPTPDRSA-D

Synonyms: (1R,2R,3S,4R,5S,6S)-6-hydroxycyclohexane-1,2,3,4,5-pentayl pentakis(phosphate); 1D-myo-inositol 1,2,3,5,6-pentakis(phosphate); 1D-myo-inositol 1,2,3,5,6-pentakisphosphate; D-myo-inositol (1,2,3,5,6) pentakisphosphate; I(1,2,3,5,6)P5; Ins(1,2,3,5,6)P5

MetaCyc CPD-6741; ChEBI 58747

Formed in:
- H2O + Phytate <=> Phosphate + 1D-myo-inositol (1,2,3,5,6) pentakisphosphate (rxn21242, EC 3.1.3.26, 3.1.3.62)
- 1D-myo-inositol (1,2,3,5,6) pentakisphosphate [inside] <=> 1D-myo-inositol (1,2,3,5,6) pentakisphosphate [outside] (rxn32162)
Consumed in:
- H2O + 1D-myo-inositol (1,2,3,5,6) pentakisphosphate <=> Phosphate + 1D-myo-inositol (1,2,5,6) tetrakisphosphate (rxn24266)
- H2O + 1D-myo-inositol (1,2,3,5,6) pentakisphosphate <=> Phosphate + 1D-myo-inositol (1,2,3,6) tetrakisphosphate (rxn24271)